CPD-17983 (cpd37169) in ModelSEED biochemistry

formula C20H36N4O9PR2S, charge 1; SMILES *[NH2+][C@@H](COP(=O)([O-])OCC(C)(C)[C@@H](O)C(=O)NCCC(=O)NCCSC(=O)[C@H]1CCCC[NH2+]1)C(*)=O

Synonyms: a D-pipecolyl-ACP; a D-pipecolyl-[acp]

MetaCyc CPD-17983

Formed in:
- ATP + L-Pipecolate + ACP <=> PPi + AMP + CPD-17983 (rxn43367)
Consumed in:
- 3 ATP + L-Isoleucine + 9-N-methoxy-tryptophan + L-2-amino-8-oxodecanoate + CPD-17983 <=> 3 PPi + 3 AMP + 3 H+ + CPD-17982 (rxn42250)
- 3 ATP + L-Phenylalanine + L-2-aminooctanedioate + 9-N-methoxy-tryptophan + CPD-17983 <=> 3 PPi + 3 AMP + 3 H+ + CPD-17990 (rxn42832)